Tetraacyldisaccharide 4'-kinase (gene LPXK, UniProt A8Z6M1, HMDBP13716); also called Lipid A 4'-kinase

Organism: Campylobacter concisus 13826
EC: 2.7.1.130
Specific function: Transfers the gamma-phosphate of ATP to the 4'-position of a tetraacyldisaccharide 1-phosphate intermediate (termed DS-1-P) to form tetraacyldisaccharide 1,4'-bis-phosphate (lipid IVA).
Domains: LpxK (PF02606)

Associated metabolites:
Lipid IVA

Pathways:
lipid IV(A) biosynthesis; Lipopolysaccharide biosynthesis (map00540)

Gene Ontology:
Biological process: lipid A biosynthetic process
Molecular function: ATP binding; tetraacyldisaccharide 4'-kinase activity